L-histidine biosynthesis in Escherichia coli O45:K1 (strain S88 / ExPEC)

Class: Amino-acid biosynthesis

Sub-pathway: L-histidine from 5-phospho-alpha-D-ribose 1-diphosphate
Step 1 of 9: ATP phosphoribosyltransferase, gene hisG (ECS88_2118), UniProt B7MDH3, EC 2.4.2.17
  1-(5-phospho-beta-D-ribosyl)-ATP + diphosphate = 5-phospho-alpha-D-ribose 1-diphosphate + ATP [RHEA:18473]
  Cofactors: Mg(2+)
  Regulation: Feedback inhibited by histidine.
  Location: Cytoplasm
  Evidence for the pathway: by sequence model
Step 4 of 9: 1-(5-phosphoribosyl)-5-[(5-phosphoribosylamino)methylideneamino] imidazole-4-carboxamide isomerase, gene hisA (ECS88_2123), UniProt B7MDH8, EC 5.3.1.16
  1-(5-phospho-beta-D-ribosyl)-5-[(5-phospho-beta-D-ribosylamino)methylideneamino]imidazole-4-carboxamide = 5-[(5-phospho-1-deoxy-D-ribulos-1-ylimino)methylamino]-1-(5-phospho-beta-D-ribosyl)imidazole-4-carboxamide [RHEA:15469]
  Location: Cytoplasm
  Evidence for the pathway: by sequence model
Step 5 of 9: Imidazole glycerol phosphate synthase subunit HisF, gene hisF (ECS88_2124), UniProt B7MDH9, EC 4.3.2.10
  5-[(5-phospho-1-deoxy-D-ribulos-1-ylimino)methylamino]-1-(5-phospho-beta-D-ribosyl)imidazole-4-carboxamide + L-glutamine = D-erythro-1-(imidazol-4-yl)glycerol 3-phosphate + 5-amino-1-(5-phospho-beta-D-ribosyl)imidazole-4-carboxamide + L-glutamate + H(+) [RHEA:24793]
  Location: Cytoplasm
  Evidence for the pathway: by sequence model
Step 7 of 9: Histidinol-phosphate aminotransferase, gene hisC (ECS88_2120), UniProt B7MDH5, EC 2.6.1.9
  L-histidinol phosphate + 2-oxoglutarate = 3-(imidazol-4-yl)-2-oxopropyl phosphate + L-glutamate [RHEA:23744]
  Cofactors: pyridoxal 5'-phosphate
  Evidence for the pathway: by sequence model
